Methylthioribose-1-phosphate isomerase (MRI1, YPR118W, UniProt Q06489); also called M1Pi, MTR-1-P isomerase, S-methyl-5-thioribose-1-phosphate isomerase

Organism: Saccharomyces cerevisiae S288C
EC: 5.3.1.23
General function: Involved in cellular metabolic process
Specific function: Catalyzes the interconversion of methylthioribose-1- phosphate (MTR-1-P) into methylthioribulose-1-phosphate (MTRu-1- P)

Reactions
5-Methylthioribose 1-phosphate => 5-Methylthioribulose 1-phosphate

Pathways
Methionine metabolism and salvage (PW002384); Cysteine and methionine metabolism (ec00270)

Metabolites
5-Methylthioribose 1-phosphate; 5-Methylthioribulose 1-phosphate

Gene Ontology
Process: metabolic process; biosynthetic process; cellular metabolic process; cellular biosynthetic process

References
PMID 9169875, PMID 14562106, PMID 18407956, PMID 15215245